Curated chemical-gene interactions, Comparative Toxicogenomics Database
Organism: Macaca fascicularis

Interactions in context:
- CYP2C19 protein results in increased oxidation of the compound (PMID 19853591)
- [N-3-benzylnirvanol results in decreased activity of CYP2C19 protein] which results in decreased oxidation of the compound (PMID 19853591)
- CYP2C8 protein results in increased oxidation of the compound (PMID 19853591)
- CYP2D6 protein results in increased oxidation of the compound (PMID 19853591)
- [Quinidine results in decreased activity of CYP2D6 protein] which results in decreased oxidation of the compound (PMID 19853591)
- CYP3A4 protein results in increased oxidation of the compound (PMID 19853591)

Compound: Propranolol (MeSH D011433)
